Reactions and enzymes of one metabolic pathway
-  (EC 1.7.1); xenobiotic reductase B (EC 1.7.1.B1); aromatic nitroreductase [NAD(P)H] (EC 1.7.1.B2); aromatic nitroreductase [NADPH] (EC 1.7.1.B3);  (EC 1): 2,4,6-trinitrotoluene + 2 NADPH + 2 H+ = N-hydroxy-4-methyl-3,5-dinitroaniline + 2 NADP+ + H2O
   note: nitrobenzene nitroreductase; natural substrates
   ids: KEGG R08014; MetaCyc RXN1G01-60; BRENDA BR49075,BS440083
- aromatic nitroreductase [NAD(P)H] (EC 1.7.1.B2);  (EC 1): 2,4,6-trinitrotoluene + NADH + H+ = 4-hydroxyamino-2,6-dinitrotoluene + NAD+ + H2O
   note: nitroreductase; natural substrates
   ids: KEGG R08017; BRENDA BS440081
- 2,4-dinitrotoluene dioxygenase (EC 1.14.12.24): 2,4-dinitrotoluene + NADH + O2 = 4-methyl-5-nitrocatechol + nitrite + NAD+
   note: natural substrates
   ids: KEGG R09233; MetaCyc RXN-8820; BRENDA BR51493
-  (EC 1.7.1): 2,4-Dinitrotoluene + 3 NADH + 3 H+ <=> 2-Amino-4-nitrotoluene + 3 NAD+ + 2 H2O
   note: NADH nitroreductase; natural substrates
   ids: KEGG R09231
-  (EC 1.7.1): 2,4-Dinitrotoluene + 3 NADH + 3 H+ <=> 4-Amino-2-nitrotoluene + 3 NAD+ + 2 H2O
   note: NADH nitroreductase; natural substrates
   ids: KEGG R09232
-  (EC 1.7.1): 2,4-Dinitrotoluene + 3 NADPH + 3 H+ <=> 2-Amino-4-nitrotoluene + 3 NADP+ + 2 H2O
   note: NADPH nitroreductase; natural substrates
   ids: KEGG R09241
-  (EC 1.7.1): 2,4-Dinitrotoluene + 3 NADPH + 3 H+ <=> 4-Amino-2-nitrotoluene + 3 NADP+ + 2 H2O
   note: NADPH nitroreductase; natural substrates
   ids: KEGG R09242
-  (EC 1.13.11): 2,4,5-Trihydroxytoluene + Oxygen <=> cis,cis-2,4-Dihydroxy-5-methyl-6-oxo-2,4-hexadienoate
   note: trihydroxytoluene oxygenase; natural substrates
   ids: KEGG R09237; MetaCyc RXN-8823
-  (EC SPONTANEOUS): 4 4-Hydroxylamino-2,6-dinitrotoluene + Oxygen <=> 2 2,2',6,6'-Tetranitro-4,4'-azoxytoluene + 4 H2O
   note: spontaneous; natural substrates
   ids: KEGG R08020
- no enzyme assigned: 2 4-Hydroxylamino-2,6-dinitrotoluene + 2 2-Hydroxylamino-4,6-dinitrotoluene + Oxygen <=> 2 2,4',6,6'-Tetranitro-2',4-azoxytoluene + 4 H2O
   note: natural substrates
   ids: KEGG R08037
- no enzyme assigned: 4 2-Hydroxylamino-4,6-dinitrotoluene + Oxygen <=> 2 4,4',6,6'-Tetranitro-2,2'-azoxytoluene + 4 H2O
   note: natural substrates
   ids: KEGG R08038
-  (EC 1.7.1): 4-Hydroxylamino-2,6-dinitrotoluene + 2 NADPH + 2 H+ <=> 2,4-Dihydroxylamino-6-nitrotoluene + 2 NADP+ + H2O
   note: nitrobenzene nitroreductase; natural substrates
   ids: KEGG R08015
-  (EC 1.7.1): 4-Hydroxylamino-2,6-dinitrotoluene + NADH + H+ <=> 4-Amino-2,6-dinitrotoluene + NAD+ + H2O
   note: nitroreductase; natural substrates
   ids: KEGG R08018
-  (EC 1.7.1): 4-Hydroxylamino-2,6-dinitrotoluene + NADPH + H+ <=> 4-Amino-2,6-dinitrotoluene + NADP+ + H2O
   note: nitroreductase; natural substrates
   ids: KEGG R08019
- arylamine N-acetyltransferase (EC 2.3.1.5) [Homo sapiens NAT1, NAT2; Mus musculus Nat1, Nat2, Nat3; Escherichia coli K-12 nhoA]: 2,4-Diamino-6-nitrotoluene + Acetyl-CoA <=> 4-Acetamido-2-amino-6-nitrotoluene + CoA
   note: natural substrates
   ids: KEGG R08036
-  (EC 1): Trinitrotoluene + 2 NADH + 2 H+ <=> 2-Hydroxylamino-4,6-dinitrotoluene + 2 NAD+ + H2O
   note: nitroreductase; natural substrates
   ids: KEGG R08042
- 4-methyl-5-nitrocatechol 5-monooxygenase (EC 1.14.13.210): 4-methyl-5-nitrocatechol + NADPH + H+ + O2 = 2-hydroxy-5-methylquinone + nitrite + NADP+ + H2O
   note: NADH (see R11150); natural substrates
   ids: KEGG R09234; MetaCyc RXN-8821; BRENDA BR51570
-  (EC 1.7.1): 2-Amino-4-nitrotoluene + 3 NADH + 3 H+ <=> 2,4-Diaminotoluene + 3 NAD+ + 2 H2O
   note: NADH nitroreductase; natural substrates
   ids: KEGG R09230
-  (EC 1.7.1): 2-Amino-4-nitrotoluene + 3 NADPH + 3 H+ <=> 2,4-Diaminotoluene + 3 NADP+ + 2 H2O
   note: NADPH nitroreductase; natural substrates
   ids: KEGG R09240
-  (EC 1.7.1): 4-Amino-2-nitrotoluene + 3 NADH + 3 H+ <=> 2,4-Diaminotoluene + 3 NAD+ + 2 H2O
   note: NADH nitroreductase; natural substrates
   ids: KEGG R09235
-  (EC 1.7.1): 4-Amino-2-nitrotoluene + 3 NADPH + 3 H+ <=> 2,4-Diaminotoluene + 3 NADP+ + 2 H2O
   note: NADPH nitroreductase; natural substrates
   ids: KEGG R09243
-  (EC 3.7.1): cis,cis-2,4-Dihydroxy-5-methyl-6-oxo-2,4-hexadienoate + H2O <=> (S)-Methylmalonate semialdehyde + Pyruvate
   note: 2,4-dihydroxy-5-methyl-6-oxo-2,4-hexadienoate hydrolase; natural substrates
   ids: KEGG R09238
-  (EC 1.7.1): 2,4-Dihydroxylamino-6-nitrotoluene + NADPH + H+ <=> 4-Amino-2-hydroxylamino-6-nitrotoluene + NADP+ + H2O
   note: nitroreductase; natural substrates
   ids: KEGG R08016
- no enzyme assigned: 2,4-Dihydroxylamino-6-nitrotoluene <=> 2-Amino-5-hydroxyl-4-hydroxylamino-6-nitrotoluene
   note: enzyme not yet characterized; natural substrates
   ids: KEGG R08048
-  (EC 1.7.1): 4-Amino-2,6-dinitrotoluene + 3 NADH + 3 H+ <=> 2,4-Diamino-6-nitrotoluene + 3 NAD+ + 2 H2O
   note: nitroreductase; natural substrates
   ids: KEGG R08046
-  (EC 1.7.1): 4-Amino-2,6-dinitrotoluene + 2 NADH + 2 H+ <=> 4-Amino-2-hydroxylamino-6-nitrotoluene + 2 NAD+ + H2O
   note: nitroreductase; natural substrates
   ids: KEGG R08047
-  (EC 1.7.1): 2-Hydroxylamino-4,6-dinitrotoluene + NADH + H+ <=> 2-Amino-4,6-dinitrotoluene + NAD+ + H2O
   note: nitroreductase; natural substrates
   ids: KEGG R08043
- no enzyme assigned;  (EC 1.1.1): 2-Hydroxy-5-methylquinone + NADH + H+ <=> 2,4,5-Trihydroxytoluene + NAD+
   note: 2-hydroxy-5-methylquinone reductase; natural substrates
   ids: KEGG R09236; MetaCyc RXN-8822
- no enzyme assigned: 4-Amino-2-hydroxylamino-6-nitrotoluene <=> 2,4-Diamino-6-nitrotoluene
   note: unclear reaction; natural substrates
   ids: KEGG R08049
- no enzyme assigned: 2,4-Diamino-6-nitrotoluene <=> 2,4,6-Triaminotoluene
   note: unclear reaction; natural substrates
   ids: KEGG R08027
- hydrogenase (acceptor) (EC 1.12.99.6) [Escherichia coli K-12 hyaB, hybC, hyaA, hybO]; pyruvate synthase (EC 1.2.7.1); anaerobic carbon-monoxide dehydrogenase (EC 1.2.7.4): 2,4-Diamino-6-nitrotoluene <=> 2,4-Diamino-6-hydroxylaminotoluene
   note: hydrogenase, carbon-monoxide dehydrogenase, pyruvate:ferredoxin oxidoreductase; natural substrates
   ids: KEGG R08034
- no enzyme assigned: 2-Amino-4,6-dinitrotoluene <=> 2-Amino-4-nitrotoluene
   note: unclear reaction; natural substrates
   ids: KEGG R08033
-  (EC 1.7.1): 2-Amino-4,6-dinitrotoluene + 3 NADH + 3 H+ <=> 2,6-Diamino-4-nitrotoluene + 3 NAD+ + 2 H2O
   note: nitroreductase; natural substrates
   ids: KEGG R08044
-  (EC 1.7.1): 2-Amino-4,6-dinitrotoluene + 3 NADH + 3 H+ <=> 2,4-Diamino-6-nitrotoluene + 3 NAD+ + 2 H2O
   note: nitroreductase; natural substrates
   ids: KEGG R08045
- no enzyme assigned: 2,4,6-Triaminotoluene <=> 2,4,6-Trihydroxytoluene
   note: unclear reaction; natural substrates
   ids: KEGG R08040
- dissimilatory sulfite reductase (EC 1.8.99.5): 2,4-Diamino-6-hydroxylaminotoluene <=> 2,4,6-Triaminotoluene
   note: dissimilatory sulfite reductase; natural substrates
   ids: KEGG R08035
- no enzyme assigned: 2,6-Diamino-4-nitrotoluene <=> 2,4,6-Triaminotoluene
   note: unclear reaction; natural substrates
   ids: KEGG R08030
- no enzyme assigned: 2,4,6-Trihydroxytoluene <=> 4-Cresol
   note: unclear reaction; natural substrates
   ids: KEGG R08041
Gene names in square brackets are Swiss-Prot proteins with that EC number.

Pathway: Nitrotoluene degradation (KEGG pathway; reactions matched in BKMS-react)